Reaction: 1-hydroxyneurosporene (MNXM1364475) + H2O (WATER) = 1,1'-dihydroxy-1,1',2,2'-tetrahydrolycopene (MNXM4935)
Not balanced or not checked.
Compounds:
- 1-hydroxyneurosporene (MNXM1364475; metacycM:CPD-11463), C40H60O, charge 0, SMILES CC(C)=CCC/C(C)=C/C=C/C(C)=C/C=C/C(C)=C/C=C/C=C(C)/C=C/C=C(\C)CC/C=C(\C)CCCC(C)(C)O
- H2O (WATER; mnx:WATER), H2O, charge 0, SMILES [H]O[H]
- 1,1'-dihydroxy-1,1',2,2'-tetrahydrolycopene (MNXM4935; chebi:63065), C40H60O2, charge 0, SMILES CC(/C=C/C=C(C)/C=C/C=C(\C)CCCC(C)(C)O)=C\C=C\C=C(C)\C=C\C=C(C)\C=C\C=C(/C)CCCC(C)(C)O

The same reaction in each source database:
- SABIO-RK: H2O + 1-Hydroxyneurosporene = 1,1''-Dihydroxylycopene

Names: carotenoid 1,2-hydratase
EC numbers: 4.2.1.131 (carotenoid 1,2-hydratase)
Source identifiers: SABIO-RK 15628
MetaNetX MNXR195038
